Gluconeogenesis in Bacillus cereus (strain G9842)

Class: Carbohydrate biosynthesis

Member: Phosphoenolpyruvate carboxykinase (ATP), gene pckA (BCG9842_B0361), UniProt B7IL29, EC 4.1.1.49
  oxaloacetate + ATP = phosphoenolpyruvate + ADP + CO2 [RHEA:18617]
  Cofactors: Mn(2+)
  Location: Cytoplasm
  Evidence for the pathway: by sequence model
Member: Glucose-6-phosphate isomerase, gene pgi (BCG9842_B0204), UniProt B7IMR7, EC 5.3.1.9
  alpha-D-glucose 6-phosphate = beta-D-fructose 6-phosphate [RHEA:11816]
  Location: Cytoplasm
  Function: Catalyzes the reversible isomerization of glucose-6-phosphate to fructose-6-phosphate.
  Evidence for the pathway: by sequence model
Member: Triosephosphate isomerase, gene tpiA (BCG9842_B5701), UniProt B7IP22, EC 5.3.1.1
  D-glyceraldehyde 3-phosphate = dihydroxyacetone phosphate [RHEA:18585]
  Location: Cytoplasm
  Evidence for the pathway: by sequence model
